microRNA: hsa-miR-4268
Species: Homo sapiens
Database: miRTarBase
Content: experimentally tested microRNA to target interactions; genes are those of the organism named

Repressed targets with strong evidence (1):
- TLR4 (toll like receptor 4): Immunofluorescence, RNA-seq, qRT-PCR, Western blotting (site AUUGUUCAAUAGGAAGGAGCAG); PMID 34120606

Weak evidence from HITS-CLIP, PMID 19536157 (15):
- BTBD9 (BTB domain containing 9)
- MIA3 (MIA SH3 domain ER export factor 3)
- PXDN (peroxidasin)
- RAPGEF6 (Rap guanine nucleotide exchange factor 6)
- NOAZFP (nucleolar atypical zinc finger)
- HMGCLL1 (3-hydroxy-3-methylglutaryl-CoA lyase like 1)
- FAM174C (family with sequence similarity 174 member C)
- TMEM178B (transmembrane protein 178B)
- UTP15 (UTP15 small subunit processome component)
- NQO2 (N-ribosyldihydronicotinamide:quinone dehydrogenase 2)
- SLC5A12 (solute carrier family 5 member 12)
- WIZ (WIZ zinc finger)
- TNPO2 (transportin 2)
- AMOTL2 (angiomotin like 2)
- VMA12 (vacuolar ATPase assembly factor VMA12)

Weak evidence from HITS-CLIP, PMID 23313552 (6):
PLCXD1 RREB1 PARP2 FANCM SLC2A1 WNK1

Weak evidence from HITS-CLIP, PMID 23824327 (28):
AKR1D1 ALDH1A2 ATP6AP1L CBX5 CCDC9B CREBBP EFTUD2 FAM117B FANCA FZD4 HTR1F KIAA0319 LEFTY2 NDST3 PDCL3 PRKCD PTBP3 RUSC2 SELENON SEMA3G SNAPC3 SRRM4 TLX1 UBE2N UPF3A
VSIG2 ZBTB22 ZNF689

Weak evidence from HITS-CLIP, PMID 27418678 (1):
- PAX3 (paired box 3)

Weak evidence from HITS-CLIP, PMID 28735896 (1):
SLX4

Weak evidence from PAR-CLIP, PMID 20371350 (2):
- CCDC14 (coiled-coil domain containing 14)
- IGFBP5 (insulin like growth factor binding protein 5)

Weak evidence from PAR-CLIP, PMID 21572407 (1):
- RNF157 (ring finger protein 157)

Weak evidence from PAR-CLIP, PMID 22012620 (2):
PLEKHO1, SLC5A2

Weak evidence from PAR-CLIP, PMID 23446348 (4):
CREBRF, LY6K, MCM7, ZNRF2

Weak evidence from PAR-CLIP, PMID 23592263 (8):
- HDGF (heparin binding growth factor)
- NACC1 (nucleus accumbens associated 1)
- PRR14L (proline rich 14 like)
- ZBTB34 (zinc finger and BTB domain containing 34)
- CSNK1E (casein kinase 1 epsilon)
- CDKN1A (cyclin dependent kinase inhibitor 1A)
- MSN (moesin)
- PGAM4 (phosphoglycerate mutase family member 4)

Weak evidence from PAR-CLIP, PMID 26701625 (7):
- CSNK1D (casein kinase 1 delta)
- CAPN5 (calpain 5)
- PGAM1 (phosphoglycerate mutase 1)
- TRIM67 (tripartite motif containing 67)
- POLL (DNA polymerase lambda)
- HMX1 (H6 family homeobox 1)
- REPIN1 (replication initiator 1)

Weak evidence from PAR-CLIP, PMID 27292025 (4):
ITPRIPL2, RPL41, TBC1D14, ZNF219
